Protein lipoylation via endogenous pathway in Methylorubrum extorquens (strain PA1) (Methylobacterium extorquens)

Class: Protein modification

Sub-pathway: protein N(6)-(lipoyl)lysine from octanoyl-[acyl-carrier-protein]
Step 2 of 2: Lipoyl synthase, gene lipA (Mext_2799), UniProt A9W6I4, EC 2.8.1.8
  [[Fe-S] cluster scaffold protein carrying a second [4Fe-4S](2+) cluster] + N(6)-octanoyl-L-lysyl-[protein] + 2 oxidized [2Fe-2S]-[ferredoxin] + 2 S-adenosyl-L-methionine + 4 H(+) = [[Fe-S] cluster scaffold protein] + N(6)-[(R)-dihydrolipoyl]-L-lysyl-[protein] + 4 Fe(3+) + 2 hydrogen sulfide + 2 5'-deoxyadenosine + 2 L-methionine + 2 reduced [2Fe-2S]-[ferredoxin] [RHEA:16585]
  Cofactors: [4Fe-4S] cluster
  Location: Cytoplasm
  Evidence for the pathway: by sequence model
